MNXR133626: carbonyl reductase (NADPH)

Reaction: 2 H(+) + trichloroacetate + NADPH = chloral hydrate + NADP(+)
Mass and charge balanced.
Compounds:
- H(+) (MNXM1; mnx:PROTON), H, charge 1, SMILES [H+]
- trichloroacetate (MNXM3108; chebi:27455), C2Cl3O2, charge -1, SMILES O=C([O-])C(Cl)(Cl)Cl
- NADPH (MNXM738702; chebi:57783), C21H26N7O17P3, charge -4, SMILES NC(=O)C1=CN([C@@H]2O[C@H](COP(=O)([O-])OP(=O)([O-])OC[C@H]3O[C@@H](N4C=NC5=C4N=CN=C5N)[C@H](OP(=O)([O-])[O-])[C@@H]3O)[C@@H](O)[C@H]2O)C=CC1
- chloral hydrate (MNXM5666; chebi:28142), C2H3Cl3O2, charge 0, SMILES OC(O)C(Cl)(Cl)Cl
- NADP(+) (MNXM5; chebi:58349), C21H25N7O17P3, charge -3, SMILES NC(=O)C1=CC=C[N+]([C@@H]2O[C@H](COP(=O)([O-])OP(=O)([O-])OC[C@H]3O[C@@H](N4C=NC5=C4N=CN=C5N)[C@H](OP(=O)([O-])[O-])[C@@H]3O)[C@@H](O)[C@H]2O)=C1
EC numbers: 1.1.1.184 (carbonyl reductase (NADPH))

The same reaction in each source database:
- SABIO-RK 8016: NADP+ + Chloral hydrate = H+ + NADPH + Trichloroacetate
